Reaction: S-adenosyl-L-homocysteine (MNXM1102167) + H(+) (MNXM1) + Thiothece-474 (MNXM7804) = 1'-Hydroxy-1',2'-dihydro-beta,psi-caroten-4'-one (MNXM1135437) + S-adenosyl-L-methionine (MNXM1363767)
Mass and charge balanced.

The same reaction in each source database:
- KEGG: 1'-Hydroxy-1',2'-dihydro-beta,psi-caroten-4'-one + S-Adenosyl-L-methionine <=> Thiothece-474 + S-Adenosyl-L-homocysteine
- MetaCyc: S-adenosyl-L-methionine + 1'-hydroxy-1',2'-dihydro-beta,psi-caroten-4'-one => thiothece-474 + S-adenosyl-L-homocysteine + H+
- ModelSEED: S-Adenosyl-L-methionine + 1'-hydroxy-1',2'-dihydro-beta,psi-caroten-4'-one = S-Adenosyl-homocysteine + H+ + Thiothece-474

Names: S-adenosyl-L-methionine:1'-hydroxy-1',2'-dihydro-beta,psi-caroten-4'-one O-methyltransferase; demethylspheroidene O-methyltransferase
EC numbers: 2.1.1; 2.1.1.210 (demethylspheroidene O-methyltransferase)
Source identifiers: KEGG R12753, MetaCyc RXN-16057, ModelSEED rxn41943
MetaNetX MNXR119809
